benzene degradation I (aerobic)

Source: MetaCyc pathway diagram

Processes:
1. H+ + benzene + NADH + O2 => NAD+ + (1R,2S)-cyclohexa-3,5-diene-1,2-diol
   catalysed by: benzene 1,2-dioxygenase (BedB, benzene 1,2 dioxygenase terminal oxygenase component α subunit, BedA, benzene 1,2 dioxygenase terminal oxygenase component β subunit) (needs or is activated by FAD, a [2Fe-2S] iron-sulfur cluster)
2. (1R,2S)-cyclohexa-3,5-diene-1,2-diol + NAD+ => H+ + catechol + NADH
   catalysed by: cis-benzene glycol dehydrogenase (needs or is activated by glutathione, Fe2+); BedD

Identifier: PWY-5450
